Alternate Carbon source in Escherichia coli O157:H7 str. Sakai
Subsystem of iECs_1301, a genome-scale metabolic model of Escherichia coli O157:H7 str. Sakai. It holds 4 reactions and 6 genes.

1. D Galactosamine transport via PEPPyr  periplasm
   D Galactosamine [periplasm] + Phosphoenolpyruvate [cytosol] -> D Galactosamine 6 phosphate [cytosol] + Pyruvate [cytosol]
   Genes: ECs4014 and ECs4018 and agaC and ECs4019

2. N Acetyl D Galactosamine 6 phosphate isomerase, EC 5.3.1.-
   D Galactosamine 6 phosphate + H2O -> Ammonium + D-Tagatose 6-phosphate  (cytosol)
   Genes: agaI

3. Raffinose hydrolase, EC 3.2.1.26
   H2O + Raffinose -> D-Fructose + Melibiose  (periplasm)
   Genes: ECs3243

4. D Galactosamine 6 phosphate isomerase
   N Acetyl D galactosamine 6 phosphate + H2O -> D Galactosamine 6 phosphate + Ammonium  (cytosol)
   Genes: agaI

Genes: agaI, ECs4014, ECs4018, agaC, ECs4019, ECs3243